# PdxW regulon

Organism: Bacillus halodurans C-125
Source: RegPrecise 3
Regulator type: Transcription factor
Size: 1 genes in 1 operons
Method: comparative genomics reconstruction; positions are relative to the first gene's start codon

Regulated operons:
- pdxO. Site: CTGACC-(18)-TTGTCC-(10)-GGTCAA at -96 (score 8.2). Genes: pdxO (BH0577): Pyridoxamine 5'-phosphate oxidase-related, FMN-binding.

Biological process: Pyridoxine/pyridoxal homeostasis
Effector: Pyridoxal-5-phosphate
Regulator family: GntR/MocR
Regulator locus tag: BH0578
Regulog: PdxW - Bacillales
